Copper
Pomatoschistus microps, Comparative Toxicogenomics Database, MeSH D003300

Copper results in decreased activity of protein:
- ACHE (PMID 19628251)
